limonene degradation II (L-limonene)

Source: MetaCyc pathway diagram

Identifier: PWY-5924

Processes:
1. H+ + O2 + (4S)-limonene + NAD(P)H => a (4S)-1,2-epoxymenth-8-ene + H2O + NAD(P)+
   catalysed by: LimB
2. a (4S)-1,2-epoxymenth-8-ene + H2O => (1R,2R,4S)-limonene-1,2-diol
   catalysed by: LimA (inhibited by valpromide, hexylamine, hexanamide)
3. oxidized DCPIP + (1R,2R,4S)-limonene-1,2-diol => reduced DCPIP + H+ + (1R,4S)-1-hydroxymenth-8-en-2-one
   catalysed by: LimC
4. (1R,2R,4S)-limonene-1,2-diol + NAD+ => NADH + H+ + (1R,4S)-1-hydroxymenth-8-en-2-one
5. H+ + O2 + (1R,4S)-1-hydroxymenth-8-en-2-one + NADPH => NADP+ + (4S)-7-hydroxy-4-isoprenyl-7-methyl-2-oxo-oxepanone + H2O
   catalysed by: monocyclic monoterpene ketone monooxygenase (needs or is activated by FAD) (inhibited by Zn2+, Hg2+)
6. (4S)-7-hydroxy-4-isoprenyl-7-methyl-2-oxo-oxepanone => (3S)-3-isopropenyl-6-oxoheptanoate + H+
7. ATP + coenzyme A + (3S)-3-isopropenyl-6-oxoheptanoate => (3S)-3-isopropenyl-6-oxoheptanoyl-CoA + ADP + phosphate
   catalysed by: 3-isopropenyl-6-oxoheptanoyl-CoA synthetase
